Curated chemical-gene interactions, Comparative Toxicogenomics Database
Organism: Mesocricetus auratus

The compound results in increased activity of protein:
- CASP3 (PMID 16918248)

The compound results in decreased secretion of protein:
- INS (PMID 16918248)

Interactions in context:
- Acetylcysteine inhibits the reaction [the compound results in increased activity of CASP3 protein] (PMID 16918248)
- Acetylcysteine inhibits the reaction [the compound results in decreased secretion of INS protein] (PMID 16918248)

Compound: Methylmercury Compounds (MeSH D008767)
